Mutated genes in HHT encode members of the BMP9/BMP10 signaling pathway
Future treatments for hereditary hemorrhagic telangiectasia. Florian Robert, et al. Orphanet J Rare Dis. 2020;15:4. PMC6945546, F1

Mutated genes in HHT encode members of the BMP9/BMP10 signaling pathway. The cartoon depicts the BMP9/BMP10 signaling pathway in endothelial cells. After ligand binding to cell surface receptors, signal transduction proceeds through phosphorylation of the type 1 receptor ALK1, phosphorylation of Smad 1/5/9, translocation of the Smad complex to the nucleus and transcriptional effects on target genes, as indicated by blue arrows. The left part of the Figure lists the names of the genes that are mutated in HHT patients and the arrows point to their gene products. The frequency of the mutations is indicated in % between the parentheses

Text mining of the figure suggests these Homo sapiens genes: BMP10, ENG, BMPR2, HT
